Regulator: SLC16A3
Type: protein
Organism: Homo sapiens
Identifier: O15427
Protein name: Monocarboxylate transporter 4

Targets:
SLC16A3 up-regulates Survival (phenotype) (indirect). PMID 26384349
SLC16A3 down-regulates Apoptosis (phenotype) (indirect). PMID 26384349